# Intracellular Signalling Through LHCGR Receptor and Luteinizing Hormone/Choriogonadotropin (SMP0000338, PW000450)

Organism: Homo sapiens
Category: Protein Pathway / Protein/Peptide Hormone-Mediated; Kinase Signaling; Gene Regulatory; Developmental Signaling; Cellular Response; Protein/Peptide Hormone-Mediated

## Description
The luteinizing hormone/choriogonadotropin receptor (LHCGR) is a transmembrane G protein-coupled receptor located most prominently in the ovary and testis but also found in organs such as the uterus, breasts, prostate, and seminal vesicles. As its name suggests, the receptor is activated by both luteinizing hormone (LH) and chorionic gonadotropins (e.g. hCG) and plays an important role in the regulation of reproduction. In the ovaries, activation of LHCGR by follicle-stimulating hormone (FSH) leads to follicular maturation and ovulation. In the testis, LHCGR activation is essential for testosterone production and spermatogenesis. The LHCGR receptor activates G(s) proteins which leads to the activation of adenylyl cyclase and produces the secondary messenger cAMP. cAMP then activates protein kinase A (PKA) which phosphorylates downstream effectors that lead to a specific cellular response. Specifically, LHCGR upregulates the mitochondrial enzyme P450scc (cholesterol side-chain cleavage enzyme) which increases the production of steroid hormones such as testosterone and estrogen.

## Proteins
Gβ (GNB1, P62873); cAMP-dependent protein kinase catalytic subunit beta (PRKACB, P22694); Guanine nucleotide-binding protein G(T) subunit gamma-T1 (GNGT1, P63211); Serine/threonine-protein phosphatase PP1-alpha catalytic subunit (PPP1CA, P62136); Guanine nucleotide-binding protein G(s) subunit alpha isoforms short (GNAS, P63092); Ethylene-responsive transcription factor ESR1 (ESR1, Q9SAD4); Lutropin subunit beta (LHB, P01229); Glycoprotein hormones alpha chain (CGA, P01215); Adenylate cyclase type 2 (ADCY2, Q08462); Cyclic AMP-responsive element-binding protein 1 (CREB1, P16220); Lutropin-choriogonadotropic hormone receptor (LHCGR, P22888)

## Metabolites
Adenosine triphosphate; Guanosine diphosphate; Guanosine triphosphate; Phosphate; Pyrophosphate; cAMP

## Steps
1. Cyclic AMP-responsive element-binding protein 1 (CREB1) => Phosphate + Cyclic AMP-responsive element-binding protein 1 (CREB1); enzyme: cAMP-dependent protein kinase catalytic subunit beta (PRKACB); EC 2.7.11.11; in Cytosol
2. Phosphate + Cyclic AMP-responsive element-binding protein 1 (CREB1) => Cyclic AMP-responsive element-binding protein 1 (CREB1); enzyme: Serine/threonine-protein phosphatase PP1-alpha catalytic subunit (PPP1CA); EC 3.1.3.16; in Cytosol
3. Ethylene-responsive transcription factor ESR1 (ESR1) => Phosphate + Ethylene-responsive transcription factor ESR1 (ESR1); enzyme: cAMP-dependent protein kinase catalytic subunit beta (PRKACB); EC 2.7.11.11; in Cytosol
4. Phosphate + Ethylene-responsive transcription factor ESR1 (ESR1) => Ethylene-responsive transcription factor ESR1 (ESR1); enzyme: Serine/threonine-protein phosphatase PP1-alpha catalytic subunit (PPP1CA); EC 3.1.3.16; in Cytosol
5. Transport: Glycoprotein hormones alpha chain (CGA) [Extracellular Space] + Lutropin subunit beta (LHB) [Extracellular Space] => Glycoprotein hormones alpha chain (CGA) [Cytosol] + Lutropin subunit beta (LHB) [Cytosol]; transporter: Lutropin-choriogonadotropic hormone receptor (LHCGR)
6. Adenosine triphosphate => Pyrophosphate + cAMP; enzyme: Guanine nucleotide-binding protein G(s) subunit alpha isoforms short (GNAS), Adenylate cyclase type 2 (ADCY2); EC 4.6.1.1; in Cytosol
7. cAMP => cAMP-dependent protein kinase catalytic subunit beta (PRKACB) + cAMP; enzyme: cAMP-dependent protein kinase catalytic subunit beta (PRKACB); EC 2.7.11.11; in Cytosol
8. Lutropin-choriogonadotropic hormone receptor (LHCGR) + Guanosine triphosphate => Guanine nucleotide-binding protein gamma-beta (GNB1, GNGT1) + Guanosine diphosphate + Guanine nucleotide-binding protein G(s) subunit alpha isoforms short (GNAS) + Lutropin-choriogonadotropic hormone receptor (LHCGR); enzyme: Guanine nucleotide-binding protein alpha-beta-gamma (GNAS, GNB1, GNGT1); in Cytosol
9. Adenylate cyclase type 2 (ADCY2) + Guanine nucleotide-binding protein G(s) subunit alpha isoforms short (GNAS) => Adenylate cyclase type 2 (ADCY2) + Guanine nucleotide-binding protein G(s) subunit alpha isoforms short (GNAS) (the change is not specified); in Cytosol

## Linked pathways
Follicular Maturation and Ovulation via cAMP; Testosterone Production and Support spematogenesis via cAMP

## References
PMID 7719343, PMID 6690982, PMID 1191677, PMID 4685398, PMID 2244890, PMID 1922095, PMID 2293030, PMID 3093273, PMID 3131741, PMID 3127824, PMID 10819326, PMID 10931946, PMID 11714923, PMID 27108799, PMID 3095147